Organism: Homo sapiens
Assembly: Heterohexamer

Components:
RBX1 (E3 ubiquitin-protein ligase RBX1, UniProt P62877), 2 copies
CUL3 (Cullin-3, UniProt Q13618), 2 copies
KLHL5 (Kelch-like protein 5, UniProt Q96PQ7), 2 copies

EC: 2.3.2.32
Reactome: R-HSA-976101
Evidence: biological system reconstruction evidence based on inference from background scientific knowledge used in manual assertion (ECO:0005547)
References: PMID 24959344, PMID 35580799, PMID 29249570, PMID 31652307, PMID 34838542

Complex: CRL3 E3 ubiquitin ligase complex, KLHL5 variant
Complex Portal accession: CPX-8063
Also called: CRL3-KLHL5 complex; BCR E3 ubiquitin ligase complex, KLHL5 variant

E3 ubiquitin ligase which catalyzes the transfer of ubiquitin from an E2 enzyme to a substrate bound to a substrate receptor by promoting the formation of an isopeptide bond between the Ub carboxy-terminus and specific lysine side chains on the substrate. CRL3-KLHL5 target proteins include the sphingosine kinase SK1 (Q9NYA1) which phosphorylates sphingosine to generate sphingosine 1-phosphate, a bioactive lipid that acts as both an intracellular second messenger, and as a ligand for a family of five S1P-specific G protein-coupled receptors

Properties: The cullin protein (CUL3) acts as an assembly factor that provides a scaffold for assembly of a RING box-domain protein (RBX1) and a BTB (Bric-a-brac, Tramtrack, and Broad) domain-containing proteins as substrate receptor. The BTB adaptor domain dimerizes and recruits two CUL3 subunits into the CRL3 complex via an 8 amino acid N-terminal extension sequence of CUL3 which enables binding to the 3-box, a two-helix extension of the BTB domain, in a hydrophobic groove centrally located between the BTB and BACK domains of the adaptor. The BTB-containing proteins typically host a second protein-protein interaction domain, so that a single subunit functions as both adaptor and substrate-recognition module.

Gene Ontology: Cul3-RING ubiquitin ligase complex (GO:0031463); ubiquitin protein ligase activity (GO:0061630); proteasome-mediated ubiquitin-dependent protein catabolic process (GO:0043161); ubiquitin binding (GO:0043130)